Ortholog: patched 2
KEGG ortholog K11101
Symbol: PTCH2

[Pathways]
  Hedgehog signaling pathway (map04340)
  Pathways in cancer (map05200)
  Basal cell carcinoma (map05217)

[Diseases]
  Basal cell carcinoma (H00039)
  Medulloblastoma (H01667)

[Genes in model organisms]
  Homo sapiens (human): PTCH2
  Mus musculus (house mouse): Ptch2
  Danio rerio (zebrafish): ptch2

[Cross-references]
  GO: 0005119 0008158
  TC: 2.A.6.6.14

[References]
  Rahnama F et al. Distinct roles of PTCH2 splice variants in Hedgehog signalling. Biochem J 378:325-34 (2004) doi:10.1042/BJ20031200
